Pathway figure: Cytokine Receptors—Regulators of Antimycobacterial Immune Response
Paper: Cytokine Receptors—Regulators of Antimycobacterial Immune Response. Magdalena Druszczyńska, et al. Int J Mol Sci. 2022 Feb;23(3):1112. PMC8835057, F6
Text mining of the figure suggests these Homo sapiens genes: IL23R, TYK2, JAK2, STAT1, STAT3, STAT4

Caption: IL-12R and IL-23R structures and signaling. The IL-12 receptor consists of IL-12/23p40 and IL-12p35 subunits, and IL-23 receptor is formed by IL-23p19 and IL-12/23p40 subunits. The interaction of IL-12/23 with IL-12R/23R activates the tyrosine kinases JAK2 /TYK2. The JAK-STAT pathway is activated, which stimulates the transcription of genes in the cell nucleus, leading to the production of cytokines.
